MDY2 (SGD:S000005471)
Organism: Saccharomyces cerevisiae S288C
Type: Gene Ontology causal activity model

Annotated activities:
- MDY2 acts in protein insertion into ER membrane [high throughput genetic interaction phenotypic: PMID 19325107]
- MDY2 acts in post-translational protein targeting to endoplasmic reticulum membrane [direct assay: PMID 20850366]
- MDY2 acts in cell morphogenesis involved in conjugation with cellular fusion [mutant phenotype: PMID 16390866]
Other statements:
- MDY2 (located in cytoplasm) [high throughput direct assay: PMID 14562095]
- MDY2 (located in cytoplasmic stress granule) [direct assay: PMID 23285234]
- MDY2 (located in cytoplasmic stress granule) [high throughput direct assay: PMID 26777405]
- MDY2 (located in nucleus) [direct assay: PMID 23285234]
- MDY2 (part of TRC complex) [direct assay: PMID 20850366]